Reaction: NAD+ + H2O + Phosphonate <-> Phosphate + NADH + H+ (SABIO-RK)
KEGG Reaction: R05746
MetaNetX Reaction: MNXR149305
Rhea Reaction: 13176 13175 13174 13173
MetaCyc Reaction: 1.20.1.1-RXN

Pseudomonas stutzeri: phosphonate dehydrogenase (EC 1.20.1.1).
  - Phosphonate + H2O + NAD+ => H+ + NADH + Phosphate; rate law Sequential ordered Bi Bi; recombinant; pH 7.25, 25 °C; Km(Phosphonate) 5.3e-05 ± 4e-06 M, concentration(NAD+) 0.001 M, kcat/Km(Phosphonate) 6e+04 M^-1 s^-1, Km(NAD+) 5.7e-05 ± 7e-06 M, kcat 3.2 ± 0.2 s^-1, concentration(unknown compound) 0.004 to 0.15 mg/ml, concentration(Phosphonate) 0.001 M
Pseudomonas stutzeri: phosphonate dehydrogenase (EC 1.20.1.1), ptxD (O69054). Source: Relaxing the nicotinamide cofactor specificity of phosphite dehydrogenase by rational design (PMID 14529270).
  - H2O + NAD+ + Phosphonate => Phosphate + H+ + NADH; rate law Sequential ordered Bi Bi; recombinant; pH 7.25, 25 °C; Km(NAD+) 5.3e-05 ± 9e-06 M, kcat/Km(NAD+) 5.5e+04 M^-1 s^-1, kcat 2.93 ± 0.14 s^-1, Km(Phosphonate) 4.7e-05 ± 6e-06 M
  - NAD+ + H2O + Phosphonate => H+ + NADH + Phosphate
  - NAD+ + H2O + Phosphonate => NADH + Phosphate + H+
  - NAD+ + Phosphonate + H2O => Phosphate + H+ + NADH
Pseudomonas stutzeri: phosphonate dehydrogenase (EC 1.20.1.1), ptxD (O69054). Source: Site-directed mutagenesis of active site residues of phosphite dehydrogenase (PMID 15779903).
  - NAD+ + Phosphonate + H2O => Phosphate + NADH + H+
  - Phosphonate + H2O + NAD+ => NADH + Phosphate + H+
  values for wildtype (N-terminal His6 tag), pH 7.25, 25.0 °C: Km(NAD+) 5.7e-05 M, Km(Phosphonate) 5.3e-05 M, kcat(NAD+) 3.2 s^-1, kcat(Phosphonate) 3.2 s^-1, kcat/Km(Phosphonate) 6e+04 M^-1 s^-1
  values for mutant Glu266Gln (N-terminal His6 tag), pH 7.25, 25.0 °C: Km(Phosphonate) 0.005 M, Km(NAD+) 0.001 M, kcat(Phosphonate) 8 s^-1, kcat(NAD+) 8 s^-1, kcat/Km(Phosphonate) 8000 M^-1 s^-1
  values for mutant Arg237Lys (N-terminal His6 tag), pH 7.25, 25.0 °C: Km(Phosphonate) 0.006 M, Km(NAD+) 0.001 M, kcat(Phosphonate) 0.028 s^-1, kcat(NAD+) 0.028 s^-1, kcat/Km(Phosphonate) 4.7 M^-1 s^-1
  values for mutant Lys76Ala (N-terminal His6 tag), pH 7.25, 25.0 °C: Km(NAD+) 0.00026 M, Km(Phosphonate) 0.0011 M, kcat(NAD+) 0.82 s^-1, kcat(Phosphonate) 0.82 s^-1, kcat/Km(Phosphonate) 750 M^-1 s^-1
  values for mutant Lys76Arg (N-terminal His6 tag), pH 7.25, 25.0 °C: Km(NAD+) 0.00011 M, Km(Phosphonate) 0.00035 M, kcat(NAD+) 2.33 s^-1, kcat(Phosphonate) 2.33 s^-1, kcat/Km(Phosphonate) 6.6e+04 M^-1 s^-1
  values for mutant Lys76Met (N-terminal His6 tag), pH 7.25, 25.0 °C: Km(Phosphonate) 0.002 M, Km(NAD+) 0.0009 M, kcat(Phosphonate) 1.62 s^-1, kcat(NAD+) 1.62 s^-1, kcat/Km(Phosphonate) 810 M^-1 s^-1
  values for mutant Lys76Cys (N-terminal His6 tag), pH 7.25, 25.0 °C: Km(Phosphonate) 0.0006 M, Km(NAD+) 0.0002 M, kcat(Phosphonate) 0.58 s^-1, kcat(NAD+) 0.58 s^-1, kcat/Km(Phosphonate) 970 M^-1 s^-1